Protein lipoylation via endogenous pathway in Prochlorococcus marinus (strain MIT 9312)

Class: Protein modification

Sub-pathway: protein N(6)-(lipoyl)lysine from octanoyl-[acyl-carrier-protein]
Step 1 of 2: Octanoyltransferase, gene lipB (PMT9312_0397), UniProt Q31CD7, EC 2.3.1.181
  octanoyl-[ACP] + L-lysyl-[protein] = N(6)-octanoyl-L-lysyl-[protein] + holo-[ACP] + H(+) [RHEA:17665]
  Location: Cytoplasm
  Function: Catalyzes the transfer of endogenously produced octanoic acid from octanoyl-acyl-carrier-protein onto the lipoyl domains of lipoate-dependent enzymes. Lipoyl-ACP can also act as a substrate although octanoyl-ACP is likely to be the physiological substrate.
  Evidence for the pathway: by sequence model
